Reaction catalysed:
- tRNA(Glx) + L-glutamate + ATP = L-glutamyl-tRNA(Glx) + AMP + diphosphate
Rhea reactions: tRNA(Glx) + L-glutamate + ATP = L-glutamyl-tRNA(Glx) + AMP + diphosphate (RHEA:18397)

Swiss-Prot proteins (6 in 6 organisms):
- Danio rerio (Zebrafish) (Brachydanio rerio): ears2 (Q0P499)
- Gallus gallus (Chicken): EARS2 (Q5ZJ66)
- Homo sapiens (Human): EARS2 (Q5JPH6)
- Macaca fascicularis (Crab-eating macaque) (Cynomolgus monkey): EARS2 (Q4R4F1)
- Mus musculus (Mouse): Ears2 (Q9CXJ1)
- Xenopus tropicalis (Western clawed frog) (Silurana tropicalis): ears2 (Q66JG3)

This is EC 6.1.1.24, glutamate--tRNA(Gln) ligase.
Other names: nondiscriminating glutamyl-tRNA synthetase
Class: Ligases (EC 6.-.-.-) > Forming carbon-oxygen bonds (EC 6.1.-.-) > Ligases forming aminoacyl-tRNA and related compounds (EC 6.1.1.-)
Comments:
- When this enzyme acts on tRNA(Glu), it catalyzes the same reaction as EC 6.1.1.17.
- It has, however, diminished discrimination, so that it can also form glutamate-tRNA(Gln).
- This relaxation of specificity has been found to result from the absence of a loop in the tRNA that specifically recognizes the third position of the anticodon.
- This accounts for the ability of this enzyme in, for example, Bacillus subtilis, to recognize both tRNA1(Gln) (UUG anticodon) and tRNA(Glu) (UUC anticodon) but not tRNA2(Gln) (CUG anticodon).
- The ability of this enzyme to recognize both tRNA(Glu) and one of the tRNA(Gln) isoacceptors derives from their sharing a major identity element, a hypermodified derivative of U34 (5-methylaminomethyl-2-thiouridine).
- The glutamyl-tRNA(Gln) is not used in protein synthesis until it is converted by EC 6.3.5.7 into glutaminyl-tRNA(Gln).
